Organism: Pseudoalteromonas atlantica (strain T6c / ATCC BAA-1087)

Sub-pathway: L-tryptophan from chorismate
Step 2 of 5: Anthranilate phosphoribosyltransferase, gene trpD (Patl_2831), UniProt Q15RZ7, EC 2.4.2.18
  N-(5-phospho-beta-D-ribosyl)anthranilate + diphosphate = 5-phospho-alpha-D-ribose 1-diphosphate + anthranilate [RHEA:11768]
  Cofactors: Mg(2+)
  Evidence for the pathway: by sequence model
Step 5 of 5: Tryptophan synthase beta chain, gene trpB (Patl_2833), UniProt Q15RZ5, EC 4.2.1.20
  (1S,2R)-1-C-(indol-3-yl)glycerol 3-phosphate + L-serine = D-glyceraldehyde 3-phosphate + L-tryptophan + H2O [RHEA:10532]
  Cofactors: pyridoxal 5'-phosphate
  Function: The beta subunit is responsible for the synthesis of L-tryptophan from indole and L-serine.
  Evidence for the pathway: by sequence model

Pathway: L-tryptophan biosynthesis (amino-acid biosynthesis) in Pseudoalteromonas atlantica (strain T6c / ATCC BAA-1087).
